Organism: Chlorobium phaeobacteroides (strain DSM 266 / SMG 266 / 2430)

Member: D-alanine--D-alanine ligase, gene ddl (Cpha266_1662), UniProt A1BH06, EC 6.3.2.4
  2 D-alanine + ATP = D-alanyl-D-alanine + ADP + phosphate + H(+) [RHEA:11224]
  Cofactors: Mg(2+), Mn(2+)
  Location: Cytoplasm
  Evidence for the pathway: by sequence model
Member: Phospho-N-acetylmuramoyl-pentapeptide-transferase, gene mraY (Cpha266_2724), UniProt A1BJY1, EC 2.7.8.13
  UDP-N-acetyl-alpha-D-muramoyl-L-alanyl-gamma-D-glutamyl-meso-2,6-diaminopimeloyl-D-alanyl-D-alanine + di-trans,octa-cis-undecaprenyl phosphate = di-trans,octa-cis-undecaprenyl diphospho-N-acetyl-alpha-D-muramoyl-L-alanyl-D-glutamyl-meso-2,6-diaminopimeloyl-D-alanyl-D-alanine + UMP [RHEA:28386]
  Cofactors: Mg(2+)
  Location: Cell inner membrane; Multi-pass membrane protein
  Function: Catalyzes the initial step of the lipid cycle reactions in the biosynthesis of the cell wall peptidoglycan: transfers peptidoglycan precursor phospho-MurNAc-pentapeptide from UDP-MurNAc-pentapeptide onto the lipid carrier undecaprenyl phosphate, yielding undecaprenyl-pyrophosphoryl-MurNAc-pentapeptide, known as lipid I.
  Evidence for the pathway: by sequence model
Member: UDP-N-acetylglucosamine 1-carboxyvinyltransferase, gene murA (Cpha266_0807), UniProt A1BEN1, EC 2.5.1.7
  phosphoenolpyruvate + UDP-N-acetyl-alpha-D-glucosamine = UDP-N-acetyl-3-O-(1-carboxyvinyl)-alpha-D-glucosamine + phosphate [RHEA:18681]
  Location: Cytoplasm
  Function: Cell wall formation. Adds enolpyruvyl to UDP-N-acetylglucosamine.
  Evidence for the pathway: by sequence model
Member: UDP-N-acetylmuramate--L-alanine ligase, gene murC (Cpha266_2720), UniProt A1BJX7, EC 6.3.2.8
  UDP-N-acetyl-alpha-D-muramate + L-alanine + ATP = UDP-N-acetyl-alpha-D-muramoyl-L-alanine + ADP + phosphate + H(+) [RHEA:23372]
  Location: Cytoplasm
  Function: Cell wall formation.
  Evidence for the pathway: by sequence model
Member: UDP-N-acetylmuramoylalanine--D-glutamate ligase, gene murD (Cpha266_2723), UniProt A1BJY0, EC 6.3.2.9
  UDP-N-acetyl-alpha-D-muramoyl-L-alanine + D-glutamate + ATP = UDP-N-acetyl-alpha-D-muramoyl-L-alanyl-D-glutamate + ADP + phosphate + H(+) [RHEA:16429]
  Location: Cytoplasm
  Evidence for the pathway: by sequence model
Member: UDP-N-acetylmuramoyl-L-alanyl-D-glutamate--2,6-diaminopimelate ligase, gene murE (Cpha266_2726), UniProt A1BJY3, EC 6.3.2.13
  UDP-N-acetyl-alpha-D-muramoyl-L-alanyl-D-glutamate + meso-2,6-diaminopimelate + ATP = UDP-N-acetyl-alpha-D-muramoyl-L-alanyl-gamma-D-glutamyl-meso-2,6-diaminopimelate + ADP + phosphate + H(+) [RHEA:23676]
  Cofactors: Mg(2+)
  Location: Cytoplasm
  Evidence for the pathway: by sequence model
Member: UDP-N-acetylglucosamine--N-acetylmuramyl-(pentapeptide) pyrophosphoryl-undecaprenol N-acetylglucosamine transferase, gene murG (Cpha266_2721), UniProt A1BJX8, EC 2.4.1.227
  di-trans,octa-cis-undecaprenyl diphospho-N-acetyl-alpha-D-muramoyl-L-alanyl-D-glutamyl-meso-2,6-diaminopimeloyl-D-alanyl-D-alanine + UDP-N-acetyl-alpha-D-glucosamine = di-trans,octa-cis-undecaprenyl diphospho-[N-acetyl-alpha-D-glucosaminyl-(1->4)]-N-acetyl-alpha-D-muramoyl-L-alanyl-D-glutamyl-meso-2,6-diaminopimeloyl-D-alanyl-D-alanine + UDP + H(+) [RHEA:31227]
  Location: Cell inner membrane; Peripheral membrane protein; Cytoplasmic side
  Evidence for the pathway: by sequence model
Member: Glutamate racemase, gene murI (Cpha266_0415), UniProt A1BDJ6, EC 5.1.1.3
  L-glutamate = D-glutamate [RHEA:12813]
  Evidence for the pathway: by sequence model

Pathway: peptidoglycan biosynthesis (cell wall biogenesis) in Chlorobium phaeobacteroides (strain DSM 266 / SMG 266 / 2430).
